Reactions of EC class 1.10.1 outside named pathways (BKMS-react)

1. (+/-)-trans-acenaphthene-1,2-diol + 2 NADP+ = acenaphthenequinone + 2 NADPH + 2 H+
   enzyme: trans-acenaphthene-1,2-diol dehydrogenase (EC 1.10.1.1)
   note: natural substrates
   ids: KEGG R04059; MetaCyc 1.10.1.1-RXN; BRENDA BR37125